Curated chemical-gene interactions, Comparative Toxicogenomics Database
Organism: Homo sapiens

The compound results in decreased expression of protein:
- NFKBIA, VEGFA (PMID 32186776)
- TLR4 (PMID 39189708)

The compound results in increased expression of protein:
- IL1B (PMID 35405286)
- NFKBIA (PMID 32186776)

The compound results in decreased expression of mRNA:
- TLR4 (PMID 39189708)
- VEGFA (PMID 32186776)

The compound results in decreased phosphorylation of protein:
- RELA (PMID 32186776)

The compound results in decreased activity of protein:
- TLR4 (PMID 32721574)

Interactions in context:
- the compound inhibits the reaction [[[lipopolysaccharide, Escherichia coli O111 B4 co-treated with Adenosine Triphosphate] results in increased secretion of Biological Factors] which results in increased expression of ACTA2 mRNA] (PMID 32721574)
- the compound inhibits the reaction [[[lipopolysaccharide, Escherichia coli O111 B4 co-treated with Adenosine Triphosphate] results in increased secretion of Biological Factors] which results in increased expression of ACTA2 protein] (PMID 32721574)
- the compound inhibits the reaction [TGFB1 protein results in increased expression of ACTA2 mRNA] (PMID 32721574)
- the compound inhibits the reaction [TGFB1 protein results in increased expression of ACTA2 protein] (PMID 32721574)
- AHR gene mutant form promotes the reaction [the compound inhibits the reaction [[[Air Pollutants results in increased abundance of Particulate Matter] which results in increased abundance of Polycyclic Aromatic Hydrocarbons] which results in increased expression of IL33 mRNA]] (PMID 35527008)
- the compound inhibits the reaction [Lipopolysaccharides results in increased expression of BDKRB1 mRNA] (PMID 29775649)
- the compound inhibits the reaction [lipopolysaccharide, E coli O55-B5 results in decreased expression of CDH1 protein] (PMID 36722465)
- the compound inhibits the reaction [Particulate Matter results in decreased expression of CDH1 protein] (PMID 39189708)
- the compound inhibits the reaction [lipopolysaccharide, E coli O55-B5 results in increased expression of CDH2 protein] (PMID 36722465)
- the compound inhibits the reaction [[[lipopolysaccharide, Escherichia coli O111 B4 co-treated with Adenosine Triphosphate] results in increased secretion of Biological Factors] which results in increased expression of COL1A1 mRNA] (PMID 32721574)
- the compound inhibits the reaction [[[lipopolysaccharide, Escherichia coli O111 B4 co-treated with Adenosine Triphosphate] results in increased secretion of Biological Factors] which results in increased expression of COL1A1 protein] (PMID 32721574)
- the compound inhibits the reaction [TGFB1 protein results in increased expression of COL1A1 mRNA] (PMID 32721574)
- the compound inhibits the reaction [TGFB1 protein results in increased expression of COL1A1 protein] (PMID 32721574)
- the compound inhibits the reaction [cobaltous chloride results in increased secretion of CXCL10 protein] (PMID 25183586)
- the compound inhibits the reaction [cobaltous chloride results in increased expression of CXCL8 mRNA] (PMID 25183586)
- the compound inhibits the reaction [cobaltous chloride results in increased secretion of CXCL8 protein] (PMID 25183586)
- the compound inhibits the reaction [lipopolysaccharide, E coli O55-B5 results in increased expression of CXCL8 protein] (PMID 24080332)
- the compound inhibits the reaction [Lipopolysaccharides results in increased secretion of CXCL8 protein] (PMID 25183586)
- the compound inhibits the reaction [nickel chloride results in increased expression of CXCL8 mRNA] (PMID 25045119, 29355601)
- the compound inhibits the reaction [nickel chloride results in increased expression of CXCL8 protein] (PMID 24080332, 29355601)
- the compound inhibits the reaction [Zinc Acetate results in increased expression of CXCL8 protein] (PMID 24080332)
- the compound inhibits the reaction [Lipopolysaccharides results in increased expression of HRH1 mRNA] (PMID 21255012)
- the compound inhibits the reaction [lipopolysaccharide, E coli O55-B5 results in increased expression of ICAM1 protein] (PMID 24080332)
- the compound inhibits the reaction [nickel chloride results in increased expression of ICAM1 protein] (PMID 24080332)
- the compound inhibits the reaction [nickel chloride results in increased phosphorylation of IKBKB protein] (PMID 30016632)
- the compound inhibits the reaction [[lipopolysaccharide, Escherichia coli O111 B4 co-treated with Adenosine Triphosphate] results in increased secretion of IL1B protein] (PMID 32721574)
- the compound inhibits the reaction [Paraquat results in increased expression of IL1B protein] (PMID 27890776)
- the compound inhibits the reaction [Pentachlorophenol results in increased expression of and results in increased secretion of IL1B protein] (PMID 39914831)
- the compound promotes the reaction [rhodojaponin II inhibits the reaction [TNF protein results in increased expression of IL1B mRNA]] (PMID 32613688)
- the compound inhibits the reaction [[[Air Pollutants results in increased abundance of Particulate Matter] which results in increased abundance of Polycyclic Aromatic Hydrocarbons] which results in increased expression of IL33 mRNA] (PMID 35527008)
- the compound inhibits the reaction [[[Air Pollutants results in increased abundance of Particulate Matter] which results in increased abundance of Polycyclic Aromatic Hydrocarbons] which results in increased expression of IL33 protein] (PMID 35527008)
- the compound inhibits the reaction [lipopolysaccharide, E coli O55-B5 results in increased secretion of IL6 protein] (PMID 36722465)
- the compound inhibits the reaction [Lipopolysaccharides results in increased secretion of IL6 protein] (PMID 16373689)
- the compound inhibits the reaction [Paraquat results in increased expression of IL6 protein] (PMID 27890776)
- the compound inhibits the reaction [Pentachlorophenol results in increased expression of and results in increased secretion of IL6 protein] (PMID 39914831)
- the compound inhibits the reaction [RNF31 protein inhibits the reaction [TNFAIP3 protein inhibits the reaction [Lipopolysaccharides results in increased secretion of IL6 protein]]] (PMID 34416243)
- the compound promotes the reaction [rhodojaponin II inhibits the reaction [TNF protein results in increased expression of IL6 mRNA]] (PMID 32613688)
- the compound promotes the reaction [rhodojaponin II inhibits the reaction [TNF protein results in increased secretion of IL6 protein]] (PMID 32613688)
- the compound inhibits the reaction [Lipopolysaccharides results in increased phosphorylation of JUN protein] (PMID 33677747)
- the compound inhibits the reaction [nickel chloride results in increased phosphorylation of MAPK1 protein] (PMID 25045119)
- the compound inhibits the reaction [nickel chloride results in increased phosphorylation of MAPK3 protein] (PMID 25045119)
- the compound inhibits the reaction [rhodojaponin II inhibits the reaction [TNF protein results in increased secretion of MMP1 protein]] (PMID 32613688)
- the compound promotes the reaction [rhodojaponin II inhibits the reaction [TNF protein results in increased expression of MMP1 mRNA]] (PMID 32613688)
- the compound inhibits the reaction [nickel chloride results in increased expression of and results in increased activity of MMP9 protein] (PMID 30016632)
- the compound inhibits the reaction [nickel chloride results in increased expression of MYD88 protein] (PMID 30016632)
- the compound inhibits the reaction [Particulate Matter results in increased expression of MYD88 mRNA] (PMID 39189708)
- the compound inhibits the reaction [Particulate Matter results in increased expression of MYD88 protein] (PMID 39189708)
- the compound promotes the reaction [rhodojaponin II inhibits the reaction [TNF protein results in increased expression of MYD88 protein]] (PMID 32613688)
- the compound inhibits the reaction [nickel chloride results in increased phosphorylation of NFKBIA protein] (PMID 24080332, 30016632)
- the compound promotes the reaction [7-difluoromethyl-5,4'-dimethoxygenistein results in increased expression of NFKBIA protein] (PMID 32186776)
- the compound inhibits the reaction [[2,3',4,4',5-pentachlorobiphenyl co-treated with Lipopolysaccharides] results in decreased expression of OCLN protein] (PMID 22906770)
- the compound inhibits the reaction [Particulate Matter results in decreased expression of OCLN protein] (PMID 39189708)
- the compound inhibits the reaction [Lipopolysaccharides results in increased phosphorylation of RELA protein] (PMID 28223195)
- the compound inhibits the reaction [Particulate Matter results in increased expression of RELA mRNA] (PMID 39189708)
- the compound inhibits the reaction [Particulate Matter results in increased phosphorylation of RELA protein] (PMID 39189708)
- the compound promotes the reaction [7-difluoromethyl-5,4'-dimethoxygenistein results in decreased phosphorylation of RELA protein] (PMID 32186776)
- the compound inhibits the reaction [RNF31 protein inhibits the reaction [TNFAIP3 protein inhibits the reaction [Lipopolysaccharides results in increased secretion of TNF protein]]] (PMID 34416243)
- the compound inhibits the reaction [Lipopolysaccharides results in increased expression of SREBF2 protein] (PMID 33677747)
- the compound inhibits the reaction [lipopolysaccharide, E coli O55-B5 results in increased secretion of TGFB1 protein] (PMID 36722465)
- the compound inhibits the reaction [Particulate Matter results in decreased expression of TJP1 protein] (PMID 39189708)
- the compound inhibits the reaction [nickel chloride results in increased expression of TLR4 mRNA] (PMID 30016632)
- the compound inhibits the reaction [nickel chloride results in increased expression of TLR4 protein] (PMID 30016632)
- the compound inhibits the reaction [Paraquat results in increased expression of TLR4 protein] (PMID 27890776)
- the compound inhibits the reaction [Particulate Matter results in increased expression of TLR4 mRNA] (PMID 39189708)
- the compound inhibits the reaction [Particulate Matter results in increased expression of TLR4 protein] (PMID 39189708)
- the compound promotes the reaction [rhodojaponin II inhibits the reaction [TNF protein results in increased expression of TLR4 protein]] (PMID 32613688)
- the compound inhibits the reaction [Lipopolysaccharides results in increased secretion of TNF protein] (PMID 16373689)
- the compound inhibits the reaction [Paraquat results in increased expression of TNF protein] (PMID 27890776)
- the compound inhibits the reaction [Particulate Matter results in increased expression of TNF mRNA] (PMID 39189708)
- the compound promotes the reaction [rhodojaponin II inhibits the reaction [TNF protein results in increased secretion of Dinoprostone]] (PMID 32613688)
- the compound promotes the reaction [rhodojaponin II inhibits the reaction [TNF protein results in increased secretion of Nitric Oxide]] (PMID 32613688)
- the compound inhibits the reaction [Particulate Matter results in increased expression of TRAF6 mRNA] (PMID 39189708)
- the compound inhibits the reaction [Particulate Matter results in increased expression of TRAF6 protein] (PMID 39189708)
- the compound promotes the reaction [7-difluoromethyl-5,4'-dimethoxygenistein results in decreased expression of VEGFA mRNA] (PMID 32186776)
- the compound promotes the reaction [7-difluoromethyl-5,4'-dimethoxygenistein results in decreased expression of VEGFA protein] (PMID 32186776)
- the compound inhibits the reaction [lipopolysaccharide, E coli O55-B5 results in increased expression of VIM protein] (PMID 36722465)

Effects on cell and tissue processes:
- the compound inhibits the reaction [ligustilide results in increased apoptotic process], in Prostate, Cell Line, Tumor (PMID 31765699)
- the compound inhibits the reaction [Lipopolysaccharides results in increased apoptotic process], in Endothelial Cells, Cell Line (PMID 33677747)
- the compound inhibits the reaction [RNF31 protein inhibits the reaction [TNFAIP3 protein inhibits the reaction [Lipopolysaccharides results in increased apoptotic process]]], in Liver, Cell Line (PMID 34416243)
- the compound inhibits the reaction [lipopolysaccharide, E coli O55-B5 results in increased cell chemotaxis], in Esophagus, Cell Line, Tumor (PMID 36722465)
- the compound inhibits the reaction [lipopolysaccharide, E coli O55-B5 results in increased cell migration], in Esophagus, Cell Line, Tumor (PMID 36722465)
- the compound inhibits the reaction [nickel chloride results in increased cell migration], in A549 Cells (PMID 30016632)
- the compound inhibits the reaction [nickel chloride results in increased cell migration], in Lung, Cell Line, Tumor (PMID 30016632)
- the compound inhibits the reaction [lipopolysaccharide, E coli O55-B5 results in increased cell population proliferation], in Esophagus, Cell Line, Tumor (PMID 36722465)
- the compound inhibits the reaction [RNF31 protein inhibits the reaction [TNFAIP3 protein inhibits the reaction [Lipopolysaccharides results in decreased cellular metabolic process]]], in Liver, Cell Line (PMID 34416243)
- the compound inhibits the reaction [[ligustilide results in increased negative regulation of mitotic cell cycle] which results in increased G2/M transition of mitotic cell cycle], in Prostate, Cell Line, Tumor (PMID 31765699)
- the compound inhibits the reaction [TGFB1 protein results in increased positive regulation of cytosolic calcium ion concentration], in Hepatic Stellate Cells, Cell Line (PMID 32721574)
- the compound inhibits the reaction [RNF31 protein inhibits the reaction [TNFAIP3 protein inhibits the reaction [[Lipopolysaccharides affects reactive oxygen species metabolic process] which results in increased abundance of Reactive Oxygen Species]]], in Liver, Cell Line (PMID 34416243)

Compound: ethyl 6-(N-(2-chloro-4-fluorophenyl)sulfamoyl)cyclohex-1-ene-1-carboxylate (MeSH C507035)
